Biosynthesis of PIM and SPM from DHA
Atlas of Inflammation Resolution. Organism: Homo sapiens.

Interactions:
1. DHA [biosynthesisofresolvins,maresins,protectinsandtheirconjugatesfromdha] => 14(S)-Hp-DHA [biosynthesisofresolvins,maresins,protectinsandtheirconjugatesfromdha] (catalysed by ALOX12 [biosynthesisofresolvins,maresins,protectinsandtheirconjugatesfromdha]; PMID 28263773, 19103881)
2. DHA [biosynthesisofresolvins,maresins,protectinsandtheirconjugatesfromdha] => 17(S)-Hp-DHA [biosynthesisofresolvins,maresins,protectinsandtheirconjugatesfromdha] (catalysed by ALOX15 [biosynthesisofresolvins,maresins,protectinsandtheirconjugatesfromdha])
3. DHA [biosynthesisofresolvins,maresins,protectinsandtheirconjugatesfromdha] => 14(R)-HDHA [biosynthesisofresolvins,maresins,protectinsandtheirconjugatesfromdha] (catalysed by CYP (CYP1A2, CYP2C8, CYP2C9, CYP2D6, CYP2E1, CYP3A4) [biosynthesisofresolvins,maresins,protectinsandtheirconjugatesfromdha])
4. DHA [biosynthesisofresolvins,maresins,protectinsandtheirconjugatesfromdha] => 17(R)-Hp-DHA [biosynthesisofresolvins,maresins,protectinsandtheirconjugatesfromdha] (catalysed by acPTGS2 {acetylated} [biosynthesisofresolvins,maresins,protectinsandtheirconjugatesfromdha]; PMID 12391014, 17244615)
5. 14(S)-Hp-DHA [biosynthesisofresolvins,maresins,protectinsandtheirconjugatesfromdha] => 13(S),14(S)-epoxy-DHA [biosynthesisofresolvins,maresins,protectinsandtheirconjugatesfromdha] (catalysed by ALOX12 [biosynthesisofresolvins,maresins,protectinsandtheirconjugatesfromdha]; PMID 23504711, 25036362, 19103881)
6. 14(S)-Hp-DHA [biosynthesisofresolvins,maresins,protectinsandtheirconjugatesfromdha] => 7(S),14(S)-diHp-DHA [biosynthesisofresolvins,maresins,protectinsandtheirconjugatesfromdha] (catalysed by ALOX5 [biosynthesisofresolvins,maresins,protectinsandtheirconjugatesfromdha]; PMID 19103881)
7. 14(S)-Hp-DHA [biosynthesisofresolvins,maresins,protectinsandtheirconjugatesfromdha] => 14(S)-HDHA [biosynthesisofresolvins,maresins,protectinsandtheirconjugatesfromdha] (catalysed by Hydroperoxy reductase [biosynthesisofresolvins,maresins,protectinsandtheirconjugatesfromdha]; PMID 25200603)
8. 13(S),14(S)-epoxy-DHA [biosynthesisofresolvins,maresins,protectinsandtheirconjugatesfromdha] => MaR1 [biosynthesisofresolvins,maresins,protectinsandtheirconjugatesfromdha] (catalysed by EPHX1/2/3 [biosynthesisofresolvins,maresins,protectinsandtheirconjugatesfromdha]; PMID 23504711, 25409514, 19103881, 22253477)
9. 13(S),14(S)-epoxy-DHA [biosynthesisofresolvins,maresins,protectinsandtheirconjugatesfromdha] => MaR2 [biosynthesisofresolvins,maresins,protectinsandtheirconjugatesfromdha] (catalysed by EPHX2 [biosynthesisofresolvins,maresins,protectinsandtheirconjugatesfromdha]; PMID 25036362)
10. 13(S),14(S)-epoxy-DHA [biosynthesisofresolvins,maresins,protectinsandtheirconjugatesfromdha] => 7-epi-MaR1 [biosynthesisofresolvins,maresins,protectinsandtheirconjugatesfromdha] (PMID 19103881)
11. 13(S),14(S)-epoxy-DHA [biosynthesisofresolvins,maresins,protectinsandtheirconjugatesfromdha] => MCTR1 [biosynthesisofresolvins,maresins,protectinsandtheirconjugatesfromdha] (catalysed by GSTM4 [biosynthesisofresolvins,maresins,protectinsandtheirconjugatesfromdha], LTC4S [biosynthesisofresolvins,maresins,protectinsandtheirconjugatesfromdha]; PMID 25324525, 27791009, 26881986)
12. MCTR1 [biosynthesisofresolvins,maresins,protectinsandtheirconjugatesfromdha] => MCTR2 [biosynthesisofresolvins,maresins,protectinsandtheirconjugatesfromdha] (catalysed by GGT (GGT1, GGT2) [biosynthesisofresolvins,maresins,protectinsandtheirconjugatesfromdha]; PMID 25324525, 27791009, 26881986)
13. MCTR2 [biosynthesisofresolvins,maresins,protectinsandtheirconjugatesfromdha] => MCTR3 [biosynthesisofresolvins,maresins,protectinsandtheirconjugatesfromdha] (catalysed by Dipeptidase (DPEP1, DPEP2, DPEP3) [biosynthesisofresolvins,maresins,protectinsandtheirconjugatesfromdha]; PMID 25324525, 2779109, 26881986)
14. 7(S),14(S)-diHp-DHA [biosynthesisofresolvins,maresins,protectinsandtheirconjugatesfromdha] => 7-epi-MaR1 [biosynthesisofresolvins,maresins,protectinsandtheirconjugatesfromdha] (PMID 19103881, 20708099)
15. 14(S)-HDHA [biosynthesisofresolvins,maresins,protectinsandtheirconjugatesfromdha] => 14(S),21(S/R)-diHDHA [biosynthesisofresolvins,maresins,protectinsandtheirconjugatesfromdha] (catalysed by CYP2E1 [biosynthesisofresolvins,maresins,protectinsandtheirconjugatesfromdha]; PMID 21839062, 21112969, 19965612)
16. 14(S)-HDHA [biosynthesisofresolvins,maresins,protectinsandtheirconjugatesfromdha] => MaR-L1 [biosynthesisofresolvins,maresins,protectinsandtheirconjugatesfromdha] (catalysed by CYP4 [biosynthesisofresolvins,maresins,protectinsandtheirconjugatesfromdha]; PMID 25200603)
17. 17(S)-Hp-DHA [biosynthesisofresolvins,maresins,protectinsandtheirconjugatesfromdha] => 16S,17S-epoxy-DHA [biosynthesisofresolvins,maresins,protectinsandtheirconjugatesfromdha] (catalysed by ALOX15 [biosynthesisofresolvins,maresins,protectinsandtheirconjugatesfromdha])
18. 17(S)-Hp-DHA [biosynthesisofresolvins,maresins,protectinsandtheirconjugatesfromdha] => PDX [biosynthesisofresolvins,maresins,protectinsandtheirconjugatesfromdha] (catalysed by ALOX15 [biosynthesisofresolvins,maresins,protectinsandtheirconjugatesfromdha]; PMID 12590139, 16424216, 19818778)
19. 17(S)-Hp-DHA [biosynthesisofresolvins,maresins,protectinsandtheirconjugatesfromdha] => 7(S),17(S)-diHp-DHA [biosynthesisofresolvins,maresins,protectinsandtheirconjugatesfromdha] (catalysed by Lipoxygenase [biosynthesisofresolvins,maresins,protectinsandtheirconjugatesfromdha]; PMID 25713027)
20. 17(S)-Hp-DHA [biosynthesisofresolvins,maresins,protectinsandtheirconjugatesfromdha] => 17(S)-HDHA [biosynthesisofresolvins,maresins,protectinsandtheirconjugatesfromdha] (catalysed by GPX4 [biosynthesisofresolvins,maresins,protectinsandtheirconjugatesfromdha]; PMID 8605014, 24170573)
21. 16S,17S-epoxy-DHA [biosynthesisofresolvins,maresins,protectinsandtheirconjugatesfromdha] => PCTR1 [biosynthesisofresolvins,maresins,protectinsandtheirconjugatesfromdha] (catalysed by GGT (GGT1, GGT2) [biosynthesisofresolvins,maresins,protectinsandtheirconjugatesfromdha]; PMID 26878209, 25713027)
22. 16S,17S-epoxy-DHA [biosynthesisofresolvins,maresins,protectinsandtheirconjugatesfromdha] => (N)PD1 [biosynthesisofresolvins,maresins,protectinsandtheirconjugatesfromdha] (PMID 12590139, 16424216)
23. PCTR1 [biosynthesisofresolvins,maresins,protectinsandtheirconjugatesfromdha] => PCTR2 [biosynthesisofresolvins,maresins,protectinsandtheirconjugatesfromdha] (catalysed by GGT (GGT1, GGT2) [biosynthesisofresolvins,maresins,protectinsandtheirconjugatesfromdha]; PMID 25713027)
24. PCTR2 [biosynthesisofresolvins,maresins,protectinsandtheirconjugatesfromdha] => PCTR3 [biosynthesisofresolvins,maresins,protectinsandtheirconjugatesfromdha] (catalysed by Dipeptidase (DPEP1, DPEP2, DPEP3) [biosynthesisofresolvins,maresins,protectinsandtheirconjugatesfromdha]; PMID 25713027)
25. 7(S),17(S)-diHp-DHA [biosynthesisofresolvins,maresins,protectinsandtheirconjugatesfromdha] => 7S(8)-epoxy-17(S)-HDHA [biosynthesisofresolvins,maresins,protectinsandtheirconjugatesfromdha]
26. 7S(8)-epoxy-17(S)-HDHA [biosynthesisofresolvins,maresins,protectinsandtheirconjugatesfromdha] => RCTR1 [biosynthesisofresolvins,maresins,protectinsandtheirconjugatesfromdha] (catalysed by LTC4S [biosynthesisofresolvins,maresins,protectinsandtheirconjugatesfromdha]; PMID 25713027)
27. 7S(8)-epoxy-17(S)-HDHA [biosynthesisofresolvins,maresins,protectinsandtheirconjugatesfromdha] => RvD1 [biosynthesisofresolvins,maresins,protectinsandtheirconjugatesfromdha] (catalysed by LTA4H [biosynthesisofresolvins,maresins,protectinsandtheirconjugatesfromdha])
28. 7S(8)-epoxy-17(S)-HDHA [biosynthesisofresolvins,maresins,protectinsandtheirconjugatesfromdha] => RvD2 [biosynthesisofresolvins,maresins,protectinsandtheirconjugatesfromdha] (catalysed by LTA4H [biosynthesisofresolvins,maresins,protectinsandtheirconjugatesfromdha])
29. RCTR1 [biosynthesisofresolvins,maresins,protectinsandtheirconjugatesfromdha] => RCTR2 [biosynthesisofresolvins,maresins,protectinsandtheirconjugatesfromdha] (catalysed by GGT (GGT1, GGT2) [biosynthesisofresolvins,maresins,protectinsandtheirconjugatesfromdha]; PMID 25713027)
30. RCTR2 [biosynthesisofresolvins,maresins,protectinsandtheirconjugatesfromdha] => RCTR3 [biosynthesisofresolvins,maresins,protectinsandtheirconjugatesfromdha] (catalysed by Dipeptidase (DPEP1, DPEP2, DPEP3) [biosynthesisofresolvins,maresins,protectinsandtheirconjugatesfromdha]; PMID 25713027)
31. 17(S)-HDHA [biosynthesisofresolvins,maresins,protectinsandtheirconjugatesfromdha] => 7(S)-Hp-17(S)-HDHA [biosynthesisofresolvins,maresins,protectinsandtheirconjugatesfromdha]
32. 17(S)-HDHA [biosynthesisofresolvins,maresins,protectinsandtheirconjugatesfromdha] => 4(S)-Hp-17(S)-HDHA [biosynthesisofresolvins,maresins,protectinsandtheirconjugatesfromdha] (catalysed by ALOX5 [biosynthesisofresolvins,maresins,protectinsandtheirconjugatesfromdha]; PMID 12391014)
33. 7(S)-Hp-17(S)-HDHA [biosynthesisofresolvins,maresins,protectinsandtheirconjugatesfromdha] => RvD5 [biosynthesisofresolvins,maresins,protectinsandtheirconjugatesfromdha] (catalysed by Hydroperoxy reductase [biosynthesisofresolvins,maresins,protectinsandtheirconjugatesfromdha])
34. 4(S)-Hp-17(S)-HDHA [biosynthesisofresolvins,maresins,protectinsandtheirconjugatesfromdha] => RvD6 [biosynthesisofresolvins,maresins,protectinsandtheirconjugatesfromdha] (catalysed by Hydroperoxy reductase [biosynthesisofresolvins,maresins,protectinsandtheirconjugatesfromdha])
35. 4(S)-Hp-17(S)-HDHA [biosynthesisofresolvins,maresins,protectinsandtheirconjugatesfromdha] => 4S(5)-epoxy-17(S)-HDHA [biosynthesisofresolvins,maresins,protectinsandtheirconjugatesfromdha]
36. 4S(5)-epoxy-17(S)-HDHA [biosynthesisofresolvins,maresins,protectinsandtheirconjugatesfromdha] => RvD3 [biosynthesisofresolvins,maresins,protectinsandtheirconjugatesfromdha] (catalysed by LTA4H [biosynthesisofresolvins,maresins,protectinsandtheirconjugatesfromdha]; PMID 28980694)
37. 4S(5)-epoxy-17(S)-HDHA [biosynthesisofresolvins,maresins,protectinsandtheirconjugatesfromdha] => RvD4 [biosynthesisofresolvins,maresins,protectinsandtheirconjugatesfromdha] (catalysed by LTA4H [biosynthesisofresolvins,maresins,protectinsandtheirconjugatesfromdha])
38. 14(R)-HDHA [biosynthesisofresolvins,maresins,protectinsandtheirconjugatesfromdha] => 14(R),21(S/R)-diHDHA [biosynthesisofresolvins,maresins,protectinsandtheirconjugatesfromdha] (catalysed by CYP2E1 [biosynthesisofresolvins,maresins,protectinsandtheirconjugatesfromdha]; PMID 19965612)
39. 14(R)-HDHA [biosynthesisofresolvins,maresins,protectinsandtheirconjugatesfromdha] => MaR-L2 [biosynthesisofresolvins,maresins,protectinsandtheirconjugatesfromdha] (catalysed by CYP4 [biosynthesisofresolvins,maresins,protectinsandtheirconjugatesfromdha]; PMID 25200603)
40. 17(R)-Hp-DHA [biosynthesisofresolvins,maresins,protectinsandtheirconjugatesfromdha] => 17R(16)-epoxy-DHA [biosynthesisofresolvins,maresins,protectinsandtheirconjugatesfromdha] (catalysed by ALOX15 [biosynthesisofresolvins,maresins,protectinsandtheirconjugatesfromdha]; PMID 21867913)
41. 17(R)-Hp-DHA [biosynthesisofresolvins,maresins,protectinsandtheirconjugatesfromdha] => 17(R)-HDHA [biosynthesisofresolvins,maresins,protectinsandtheirconjugatesfromdha] (catalysed by GPX4 [biosynthesisofresolvins,maresins,protectinsandtheirconjugatesfromdha])
42. 17R(16)-epoxy-DHA [biosynthesisofresolvins,maresins,protectinsandtheirconjugatesfromdha] => AT-(N)PD1 [biosynthesisofresolvins,maresins,protectinsandtheirconjugatesfromdha] (catalysed by LTA4H [biosynthesisofresolvins,maresins,protectinsandtheirconjugatesfromdha]; PMID 21867913)
43. 17(R)-HDHA [biosynthesisofresolvins,maresins,protectinsandtheirconjugatesfromdha] => 4(S)-Hp-17(R)-HDHA [biosynthesisofresolvins,maresins,protectinsandtheirconjugatesfromdha] (catalysed by ALOX5 [biosynthesisofresolvins,maresins,protectinsandtheirconjugatesfromdha]; PMID 12391014)
44. 17(R)-HDHA [biosynthesisofresolvins,maresins,protectinsandtheirconjugatesfromdha] => 7(S)-Hp-17(R)-HDHA [biosynthesisofresolvins,maresins,protectinsandtheirconjugatesfromdha] (catalysed by ALOX5 [biosynthesisofresolvins,maresins,protectinsandtheirconjugatesfromdha])
45. 4(S)-Hp-17(R)-HDHA [biosynthesisofresolvins,maresins,protectinsandtheirconjugatesfromdha] => AT-RvD6 [biosynthesisofresolvins,maresins,protectinsandtheirconjugatesfromdha] (catalysed by Hydroperoxy reductase [biosynthesisofresolvins,maresins,protectinsandtheirconjugatesfromdha]; PMID 12391014)
46. 4(S)-Hp-17(R)-HDHA [biosynthesisofresolvins,maresins,protectinsandtheirconjugatesfromdha] => 4S(5)-epoxy-17(R)-HDHA [biosynthesisofresolvins,maresins,protectinsandtheirconjugatesfromdha] (catalysed by ALOX5 [biosynthesisofresolvins,maresins,protectinsandtheirconjugatesfromdha])
47. 4S(5)-epoxy-17(R)-HDHA [biosynthesisofresolvins,maresins,protectinsandtheirconjugatesfromdha] => AT-RvD3 [biosynthesisofresolvins,maresins,protectinsandtheirconjugatesfromdha] (catalysed by LTA4H [biosynthesisofresolvins,maresins,protectinsandtheirconjugatesfromdha])
48. 4S(5)-epoxy-17(R)-HDHA [biosynthesisofresolvins,maresins,protectinsandtheirconjugatesfromdha] => AT-RvD4 [biosynthesisofresolvins,maresins,protectinsandtheirconjugatesfromdha] (catalysed by LTA4H [biosynthesisofresolvins,maresins,protectinsandtheirconjugatesfromdha])
49. 7(S)-Hp-17(R)-HDHA [biosynthesisofresolvins,maresins,protectinsandtheirconjugatesfromdha] => AT-RvD5 [biosynthesisofresolvins,maresins,protectinsandtheirconjugatesfromdha] (catalysed by Hydroperoxy reductase [biosynthesisofresolvins,maresins,protectinsandtheirconjugatesfromdha])
50. 7(S)-Hp-17(R)-HDHA [biosynthesisofresolvins,maresins,protectinsandtheirconjugatesfromdha] => 7S(8)-epoxy-17(R)-HDHA [biosynthesisofresolvins,maresins,protectinsandtheirconjugatesfromdha] (catalysed by ALOX5 [biosynthesisofresolvins,maresins,protectinsandtheirconjugatesfromdha])
51. 7S(8)-epoxy-17(R)-HDHA [biosynthesisofresolvins,maresins,protectinsandtheirconjugatesfromdha] => AT-RvD1 [biosynthesisofresolvins,maresins,protectinsandtheirconjugatesfromdha] (catalysed by LTA4H [biosynthesisofresolvins,maresins,protectinsandtheirconjugatesfromdha])
52. 7S(8)-epoxy-17(R)-HDHA [biosynthesisofresolvins,maresins,protectinsandtheirconjugatesfromdha] => AT-RvD2 [biosynthesisofresolvins,maresins,protectinsandtheirconjugatesfromdha] (catalysed by LTA4H [biosynthesisofresolvins,maresins,protectinsandtheirconjugatesfromdha])
53. Maresin-like SPMs (14(S),21(S/R)-diHDHA, MaR-L1, MaR-L2, 14(R),21(S/R)-diHDHA) [biosynthesisofresolvins,maresins,protectinsandtheirconjugatesfromdha] => Maresin-like SPMs [secreted] (transport)
54. Protectin conjugates (PCTR1, PCTR2, PCTR3) [biosynthesisofresolvins,maresins,protectinsandtheirconjugatesfromdha] => Protectin conjugates [secreted] (transport)
55. Protectins ((N)PD1, PDX, AT-(N)PD1) [biosynthesisofresolvins,maresins,protectinsandtheirconjugatesfromdha] activates protectin synthesis
56. protectin synthesis activates Protectins
57. AT-Resolvins (AT-RvD6, AT-RvD3, AT-RvD4, AT-RvD5, AT-RvD1, AT-RvD2) [biosynthesisofresolvins,maresins,protectinsandtheirconjugatesfromdha] => AT-Resolvins D-class [secreted] (transport)
58. Resolvins (RvD1, RvD2, RvD5, RvD6, RvD3, RvD4) [biosynthesisofresolvins,maresins,protectinsandtheirconjugatesfromdha] activates resolvin synthesis
59. resolvin synthesis activates Resolvins D-class
60. Resolvin conjugates (RCTR1, RCTR2, RCTR3) [biosynthesisofresolvins,maresins,protectinsandtheirconjugatesfromdha] => Resolvin conjugates [secreted] (transport)
61. Maresins (MaR1, MaR2, 7-epi-MaR1) [biosynthesisofresolvins,maresins,protectinsandtheirconjugatesfromdha] activates maresin synthesis
62. maresin synthesis activates Maresins (MaR1, MaR2, 7-epi-MaR1)
63. Maresin conjugates (MCTR1, MCTR2, MCTR3) [biosynthesisofresolvins,maresins,protectinsandtheirconjugatesfromdha] => Maresin conjugates [secreted] (transport)

Genes: EPHX2, EPHX1, GPX4, LTC4S, ALOX5, LTA4H, ALOX12, ALOX15, CYP2E1, GSTM4, CYP1A2, CYP2C8, CYP2C9, CYP2D6, CYP3A4, DPEP1, DPEP2, DPEP3, GGT1, GGT2P

Small molecules and drugs: MaR1, DHA, 14(S)-Hp-DHA, 14(R)-HDHA, 17(S)-Hp-DHA, 17(R)-Hp-DHA, 13(S),14(S)-epoxy-DHA, 7(S),14(S)-diHp-DHA, 14(S)-HDHA, 16S,17S-epoxy-DHA, 17R(16)-epoxy-DHA, 7(S),17(S)-diHp-DHA, 17(S)-HDHA, 17(R)-HDHA, 4(S)-Hp-17(R)-HDHA, 4(S)-Hp-17(S)-HDHA, 4S(5)-epoxy-17(S)-HDHA, 7S(8)-epoxy-17(R)-HDHA, 4S(5)-epoxy-17(R)-HDHA, 7(S)-Hp-17(S)-HDHA, 7(S)-Hp-17(R)-HDHA, 7S(8)-epoxy-17(S)-HDHA, 14(S),21(S/R)-diHDHA, MaR-L1, MaR-L2, 14(R),21(S/R)-diHDHA, PCTR1, PCTR2, PCTR3, (N)PD1, PDX, AT-(N)PD1, AT-RvD6, AT-RvD3, AT-RvD4, AT-RvD5, AT-RvD1, AT-RvD2, RvD1, RvD2, RvD5, RvD6, RvD3, RvD4, RCTR1, RCTR2, RCTR3, MaR2, 7-epi-MaR1, MCTR1, MCTR2, MCTR3

Outcomes and processes: maresin synthesis, protectin synthesis, resolvin synthesis